Organism: Homo sapiens

Regulation collected from pathway and interaction resources:
- GLI2 (Transcription activator GLI2) activates [this gene product] [ACSN, SPIKE, Wang; PMID 11001584, 11493558, 14555646, 15087129, 15140221, 15520176, 16054035, 16396903, 16406505, 16413481, 16571352, 16880536, 17000779, 17845852, 18497536, 18698484, 18813803, 19049965, 19190345, 20107231, 20143239, 20712011, 9216996, 9609833, 20581804]
- SUFU (Suppressor of fused homolog) activates (majority of sources) or inhibits [this gene product] [BioGRID, CancerCellMap, ELM, HINT, HPRD, HuRI, IntAct, KEGG, Lit-BM-17, NetPath, SIGNOR, SPIKE, SignaLink3, Wang; PMID 24854174, 10559945, 10564661, 12426310, 24217340, 24311597, 22439934, 20211142, 25241761, 32296183, 21543335, 25609649, 27234298, 11960000, 15367681, 16189514, 19055941, 18988627, 21071413, 23331499]
- RPS6KB1 (Ribosomal protein S6 kinase beta-1) activates [this gene product] [PhosphoSite, REACH, RLIMS-P, SIGNOR, Sparser, iPTMnet; PMID 22439934, 23880852, 24661902, 25134527, 25476449, 26512695, 28735864, 29163356, 30158435, 30558232, 30754706]
- DYRK1A (Dual specificity tyrosine-phosphorylation-regulated kinase 1A) activates [this gene product] [ACSN, CancerCellMap, HPRD, NetPath, PhosphoPoint, PhosphoSite, REACH, RLIMS-P, SIGNOR, SPIKE, SignaLink3, Sparser, Wang; PMID 11980723, 12138125, 19685005, 28735864, 23331499]
- ITCH (E3 ubiquitin-protein ligase Itchy homolog) inhibits [this gene product] [ACSN, IntAct, SIGNOR, SPIKE; PMID 17115028, 17312394, 18552861, 20818436, 20940030]
- NUMB (Protein numb homolog) inhibits [this gene product] [ACSN, SIGNOR; PMID 17115028, 17312394, 18552861, 20818436, 20940030]
- PRKACA (cAMP-dependent protein kinase catalytic subunit alpha) activates (majority of sources) or inhibits [this gene product] [ACSN, KEGG, PhosphoSite, SIGNOR, SignaLink3, Wang, iPTMnet; PMID 19996099, 20027184, 16293631, 16481469, 23331499]
- MAP3K3 (Mitogen-activated protein kinase kinase kinase 3) acts on [this gene product] [PhosphoSite, Sparser; PMID 26190112, 28562331, 29662197, 32102879]
- MTSS1 (Protein MTSS 1) activates [this gene product] [SIGNOR, SignaLink3, Wang; PMID 15545630, 17845852, 23331499]
- STK36 (Serine/threonine-protein kinase 36) activates [this gene product] [CancerCellMap, HPRD, Lit-BM-17, NetPath, PhosphoPoint, SPIKE, Wang; PMID 10806483, 25241761, 17145710]
- CSNK1A1L (Casein kinase I isoform alpha-like) activates (majority of sources) or inhibits [this gene product] [SignaLink3, Wang; PMID 16481469, 23331499]
- GSK3B (Glycogen synthase kinase-3 beta) activates (majority of sources) or inhibits [this gene product] [SignaLink3, Wang; PMID 16481469, 23331499]
- HDAC1 (Histone deacetylase 1) activates (majority of sources) or inhibits [this gene product] [ACSN, SIGNOR, SPIKE, Wang; PMID 20081843, 21234400]
- KAT2B (Histone acetyltransferase KAT2B) inhibits [this gene product] [BioGRID, SIGNOR; PMID 24739390, 32917954]
- PRKAA1+PRKAA2+PRKAB1+PRKAB2+PRKAG1+PRKAG2+PRKAG3 complex inhibits [this gene product] [SIGNOR; PMID 26190112, 26843621]
- PRKAA2 (5'-AMP-activated protein kinase catalytic subunit alpha-2) acts on [this gene product] [PhosphoSite, iPTMnet; PMID 26843621, 28735864]
- PRKACB (cAMP-dependent protein kinase catalytic subunit beta) inhibits [this gene product] [ACSN, Wang; PMID 19996099, 20027184]
- PRKAG2 (5'-AMP-activated protein kinase subunit gamma-2) acts on [this gene product] [SIGNOR; PMID 26190112, 26843621]
- PRKCI (Protein kinase C iota type) activates [this gene product] [DIP, IntAct, PhosphoSite, SIGNOR, iPTMnet; PMID 23446420, 26343727]
- BTRC (F-box/WD repeat-containing protein 1A) inhibits [this gene product] [SIGNOR, Wang; PMID 16421275]
- HCK (Tyrosine-protein kinase HCK) activates [this gene product] [SIGNOR; PMID 26619401]
- IGF2BP1 (Insulin-like growth factor 2 mRNA-binding protein 1) activates [this gene product] [SPIKE; PMID 19887615]
- IKBKB (Inhibitor of nuclear factor kappa-B kinase subunit beta) activates [this gene product] [SIGNOR; PMID 26603838]
- ITCH+NUMB complex inhibits [this gene product] [SPIKE; PMID 17115028]
- KIF7 (Kinesin-like protein KIF7) activates [this gene product] [KEGG, SIGNOR; PMID 19549984]
- MAP3K11 (Mitogen-activated protein kinase kinase kinase 11) acts on [this gene product] [PhosphoSite, REACH; PMID 34052323]
- MAPK1 (Mitogen-activated protein kinase 1) activates [this gene product] [SIGNOR; PMID 35831023]
- MAPK14 (Mitogen-activated protein kinase 14) inhibits [this gene product] [SIGNOR; PMID 38307877]
- PIAS1 (E3 SUMO-protein ligase PIAS1) activates [this gene product] [SPIKE; PMID 20711444]
- PRKAA1 (5'-AMP-activated protein kinase catalytic subunit alpha-1) inhibits [this gene product] [PhosphoSite, SIGNOR, iPTMnet; PMID 26190112]
- SAP18 (Histone deacetylase complex subunit SAP18) inhibits [this gene product] [CancerCellMap, NetPath, Wang; PMID 11960000]
- SGK1 (Serine/threonine-protein kinase Sgk1) inhibits [this gene product] [SIGNOR; PMID 25790864]
- SIN3A (Paired amphipathic helix protein Sin3a) inhibits [this gene product] [CancerCellMap, NetPath, Wang; PMID 11960000]
- TWIST1 (Twist-related protein 1) acts on [this gene product] [SPIKE; PMID 11948912]
- ULK3 (Serine/threonine-protein kinase ULK3) activates [this gene product] [SIGNOR; PMID 19878745]
- ZIC1 (Zinc finger protein ZIC 1) activates [this gene product] [HPRD, SIGNOR, SPIKE; PMID 11238441]
- Signalling regulators without a cited paper, each activates [this gene product]: ARRB2, CREBBP, GNAI1, GNAI2, GNAI3, GNAO1, GNAZ, SHH [Wang]; SMO [Cui2007, Wang]
- Signalling regulators without a cited paper, each inhibits [this gene product]: CSNK1A1, CSNK1D, CSNK1E, CSNK1G1, CSNK1G2, CSNK1G3, FBXW11, HDAC2, PRKACG, PRKX, RBBP4, RBBP7, SAP30, SIN3B, TP53 [Wang]
- [this gene product] ([this gene product]) induces transcription of [this gene product] [ExTRI, KEGG, KEGG-MEDICUS, NTNU.Curated, Pavlidis2021, SIGNOR; PMID 15111393, 16571352, 19513567, 21076395, 23928057]
- GLI3 (Transcription activator GLI3) induces transcription of [this gene product] [ExTRI, KEGG, KEGG-MEDICUS, NTNU.Curated, Pavlidis2021, SIGNOR, TFactS; PMID 10075717, 12435627, 14723851, 16571352, 19667090]
- GLI2 (Transcription activator GLI2) induces transcription of [this gene product] [ARACNe-GTEx, ExTRI, KEGG, KEGG-MEDICUS, NTNU.Curated, Pavlidis2021, RegNetwork, SIGNOR, TFactS, TRED, DoRothEA confidence A; PMID 12165851, 15175043, 16571352, 9636069]
- BCL6 (B-cell lymphoma 6 protein) induces transcription of [this gene product] [IntAct; PMID 25490446]
- BCOR (BCL-6 corepressor) induces transcription of [this gene product] [IntAct; PMID 25490446]
- EWSR1 (RNA-binding protein EWS) induces transcription of [this gene product] [ExTRI, NTNU.Curated; PMID 19189974]
- FLI1 (Friend leukemia integration 1 transcription factor) induces transcription of [this gene product] [ExTRI, NTNU.Curated; PMID 19189974]
- FOXP3 (Forkhead box protein P3) regulates transcription of [this gene product] [HTRIdb; PMID 20554955]
- HES1 (Transcription factor HES-1) induces transcription of [this gene product] [HTRI, HTRIdb, DoRothEA confidence D; PMID 21169257]
- SIRT1 (NAD-dependent protein deacetylase sirtuin-1) induces transcription of [this gene product] [IntAct; PMID 25490446]
- SMAD2 (SMAD family member 2) induces transcription of [this gene product] [TRRUST; PMID 24739390]
- SMAD4 (SMAD family member 4) induces transcription of [this gene product] [TRRUST, DoRothEA confidence D; PMID 24739390]
- SMARCB1 (SWI/SNF-related matrix-associated actin-dependent regulator of chromatin subfamily B member 1) represses transcription of [this gene product] [Pavlidis2021; PMID 21076395]
- TWIST1 (Twist-related protein 1) induces transcription of [this gene product] [DoRothEA-A, PAZAR, TFe, DoRothEA confidence A; PMID 11948912]
- hsa-miR-324-5p targets the mRNA of [this gene product] [miR2Disease, miRTarBase, miRecords; PMID 18756266, 20216554]
- hsa-miR-125b targets the mRNA of [this gene product] [miR2Disease, miRTarBase; PMID 18756266]
- hsa-miR-133b targets the mRNA of [this gene product] [miRTarBase; PMID 24443799]
- hsa-miR-202-3p targets the mRNA of [this gene product] [miRTarBase; PMID 23936094]
- hsa-miR-326 targets the mRNA of [this gene product] [miR2Disease, miRTarBase; PMID 18756266]
- hsa-miR-584-3p targets the mRNA of [this gene product] [miRTarBase; PMID 32104266]
- hsa-miR-873 targets the mRNA of [this gene product] [miRTarBase; PMID 32010295]
- Small molecules without a cited paper, each acts on [this gene product]: 444795 [CancerDrugsDB]
- Phosphorylation at Ser84 by RPS6KB1 [PhosphoSite, REACH, RLIMS-P, SIGNOR, Sparser; PMID 22439934, 23880852, 24661902, 25134527, 25476449, 26512695, 28735864, 29163356, 30158435, 30558232, 30754706]
- Phosphorylation at Ser102 by PRKAG2 [PhosphoSite, SIGNOR; PMID 26190112]; PRKAG1 [PhosphoSite, SIGNOR; PMID 26190112]; PRKAG3 [PhosphoSite, SIGNOR; PMID 26190112]; PRKAA1 [PhosphoSite, SIGNOR; PMID 26190112]; PRKAB1 [PhosphoSite, SIGNOR; PMID 26190112]; PRKAB2 [PhosphoSite, SIGNOR; PMID 26190112]; PRKAA2 [PhosphoSite, SIGNOR; PMID 26190112]; MAPK1 [SIGNOR; PMID 35831023]
- Phosphorylation at Ser116 by MAPK1 [SIGNOR; PMID 35831023]
- Phosphorylation at Ser130 by MAPK1 [SIGNOR; PMID 35831023]
- Phosphorylation at Ser201 by MAP3K3 [PhosphoSite]
- Phosphorylation at Ser204 by MAP3K3 [PhosphoSite, Sparser; PMID 29662197]
- Phosphorylation at Ser243 by PRKCI [PhosphoSite]; MAP3K3 [PhosphoSite]
- Phosphorylation at Thr304 by PRKCI [PhosphoSite]
- Phosphorylation at Thr374 by PRKACA [PhosphoSite]
- Phosphorylation at Thr394 by MAP3K11 [PhosphoSite]
- Phosphorylation at Ser408 by PRKAG2 [PhosphoSite, SIGNOR; PMID 26190112, 26843621]; PRKAG1 [PhosphoSite, SIGNOR; PMID 26190112, 26843621]; PRKAG3 [PhosphoSite, SIGNOR; PMID 26190112, 26843621]; PRKAA1 [PhosphoSite, SIGNOR; PMID 26190112, 26843621]; PRKAB1 [PhosphoSite, SIGNOR; PMID 26190112, 26843621]; PRKAB2 [PhosphoSite, SIGNOR; PMID 26190112, 26843621]; PRKAA2 [PhosphoSite, SIGNOR; PMID 26190112, 26843621]; DYRK1A [PhosphoSite, REACH, RLIMS-P, SIGNOR, Sparser; PMID 28735864]
- Phosphorylation at Ser544 by PRKACA [PhosphoSite]
- Phosphorylation at Ser560 by PRKACA [PhosphoSite]
- Phosphorylation at Ser640 by PRKACA [PhosphoSite]
- Phosphorylation at Ser937 by MAPK14 [SIGNOR; PMID 38307877]
- Phosphorylation at Ser968 by MAP3K3 [PhosphoSite]
- Phosphorylation at Ser982 by MAPK14 [SIGNOR; PMID 38307877]
- Phosphorylation at Thr1074 by PRKAG2 [PhosphoSite, SIGNOR; PMID 26190112]; PRKAG1 [PhosphoSite, SIGNOR; PMID 26190112]; PRKAG3 [PhosphoSite, SIGNOR; PMID 26190112]; PRKAA1 [PhosphoSite, SIGNOR; PMID 26190112]; PRKAB1 [PhosphoSite, SIGNOR; PMID 26190112]; PRKAB2 [PhosphoSite, SIGNOR; PMID 26190112]; PRKAA2 [PhosphoSite, SIGNOR; PMID 26190112]; MAP3K3 [PhosphoSite]
- Phosphorylation at Ser1078 by MAP3K3 [PhosphoSite]
- Phosphorylation at Ser1089 by MAP3K11 [PhosphoSite, REACH; PMID 34052323]
- Binding partners, no direction known: BMP2 [KEGG]; INO80B [KEGG]; PIN1 [HINT, HuRI; PMID 28167297]; REG3A [KEGG]; RET [KEGG]; ST13 [KEGG]; TAS2R38 [KEGG]; WNT16 [KEGG]; ZIC2 [HPRD, SPIKE, Wang; PMID 11238441]

Intercellular roles and location: intracellular
SIGNOR pathways: Sonic Hedgehog
NetPath pathways: Hedgehog
SignaLink pathways: Hedgehog

Target: GLI1
Identifier: P08151
Protein name: Transcription activator GLI1